Galactose catabolism

Organism: Homo sapiens
Source: Reactome R-HSA-70370; GO: beta-D-galactose catabolic process via UDP-galactose, Leloir pathway (GO:0033499)

The main sources of galactose in the human diet are milk and milk products. The disaccharide lactose from these sources is hydrolyzed in the intestine to its constituent monosaccharides, glucose and galactose. Galactose is metabolized primarily in the liver in a sequence of three reactions that yield one molecule of glucose 1-phosphate per molecule of galactose. First, it is phosphorylated to yield galactose 1-phosphate. Then, galactose 1-phosphate and UDP-glucose react to form UDP-galactose and glucose 1-phosphate, and UDP-galactose undergoes epimerization to form UDP-glucose. In a reaction shared with other pathways, glucose 1-phosphate can be converted into glucose 6-phosphate (Holton et al. 2001; Elsas and Lai 2001).
Evidence (PubMed): 11261429

Parent pathway: Carbohydrate metabolism

Steps in order:

(1) beta-D-galactose=>alpha-D-galactose
Inputs: beta-D-Gal
Outputs: a-D-Gal
Location: cytosol
Catalysed by: GALM, aldose 1-epimerase activity (EC 5.1.3.3)
GALM catalyzes the interconversion of alpha- and beta-D-hexose sugars, with preference for galactose over glucose (Timson and Reese, 2003). Gel filtration and x-ray crystallography suggest that human GALM is monomeric like the E. coli enzyme (Timson and Reese, 2003; Thoden et al, 2004). Residues D307 and J176 are critical for enzymatic activity and are conserved across known galactose epimerases (Timson and Reese, 2003; Thoden et al, 2004). Mutations in GALM have been identified in cases of galactosemia, characterized by accumulation of unmetabolized galactose and leading to cataracts and in severe cases to kidney, liver and brain damage. GALM-mediated conversion of beta-Galactose to alpha-galactose is required prior to aGAL phosphorylation by galactokinase (GALK), the first committed step of galactose catabolism (Ai et al, 1995; Timson and Reese, 2003).
Where:
  beta-D-Gal = beta-D-galactose
  a-D-Gal = alpha-D-galactose
Evidence (PubMed): 15026423, 12753898, 7542884
Followed by: step 2, step 6

(2) GALK1 phosphorylates Gal to Gal1P
Inputs: a-D-Gal + ATP
Outputs: ADP + H+ + Gal1P
Location: cytosol
Catalysed by: GALK1, galactokinase activity (EC 2.7.1.6)
Cytosolic galactokinase (GALK1) catalyses the reaction of ATP and D-galactose to form ADP and D-galactose 1-phosphate (Ai at al. 1995).
Where:
  Gal1P = alpha-D-galactose 1-phosphate
Evidence (PubMed): 7542884
Followed by: step 3

(3) GALT transfers UMP from UDP-Glc to Gal1P to form UDP-Gal
Inputs: UDP-Glc + Gal1P
Outputs: UDP-Gal + G1P
Location: cytosol
Catalysed by: GALT, UDP-glucose:hexose-1-phosphate uridylyltransferase activity (EC 2.7.7.12)
Cytosolic galactose-1-phosphate uridylyltransferase (GALT) catalyzes the reaction of alpha-D-galactose 1-phosphate and UDP glucose to form D-glucose 1-phosphate and UDP galactose (Reichardt & Woo 1991).
Where:
  UDP-Glc = UDP-alpha-D-glucose(2-)
  UDP-Gal = UDP-alpha-D-galactose(2-)
  G1P = alpha-D-glucose 1-phosphate(2-)
Evidence (PubMed): 1897530, 2011574
Followed by: step 4, step 5

(4) UDP-galactose <=> UDP-glucose
Inputs: UDP-Gal
Outputs: UDP-Glc
Location: cytosol
Catalysed by: GALE:NAD+ dimer, UDP-glucose 4-epimerase activity (EC 5.1.3.2)
Cytosolic UDP-galactose 4-epimerase catalyzes the interconversion of UDP-D-galactose and UDP-D-glucose (Schulz et al. 2004). The active form of the enzyme is a homodimer with one molecule of bound NAD+ per monomer (Thoden et al. 2000).
Where:
  GALE:NAD+ dimer = complex of 2 GALE, 2 NAD
Evidence (PubMed): 10801319, 15175331
Followed by: step 3

(5) PGM1:Mg2+ isomerises G1P to G6P
Inputs: G1P
Outputs: G6P
Location: cytosol
Catalysed by: PGM1:Mg2+, phosphoglucomutase activity (EC 5.4.2.2)
Cytosolic phosphoglucomutase 1 (PGM1) catalyzes the reversible conversion of glucose 1-phosphate to glucose 6-phosphate. Two PGM isoenzymes, both monomers, have been identified. PGM1 is the major form found in most tissues except erythrocytes, where PGM2 is abundant (March et al. 1993; Quick et al. 1974).
Where:
  G6P = alpha-D-glucose 6-phosphate(2-)
  PGM1:Mg2+ = complex of PGM1, Mg2+
Evidence (PubMed): 4829444, 7902568
Follows, from another pathway: ((1->4)-alpha-D-glucosyl)(n) + phosphate => ((1->4)-alpha-D-glucosyl)(n-1) + alpha-D-glucose 1-phosphate (in Glycogen breakdown (glycogenolysis)); glycogen-glycogenin-2 + n orthophosphate => limit dextrin-glycogenin-2 + n D-glucose 1-phosphate [PYGL] (in Glycogen breakdown (glycogenolysis)); GADPH tetramer dehydrogenates GA3P (in Glycolysis)
Leads on, in another pathway, to: SLC7A4 exchanges G6P for Pi across the ER membrane (in Gluconeogenesis)

(6) AKR1B1 reduces galactose to galactitol
Inputs: NADPH + a-D-Gal + H+
Outputs: galactitol + NADP+
Location: cytosol
Catalysed by: AKR1B1, aldose reductase (NADPH) activity (EC 1.1.1.21)
Based on studies in mouse, ADKR1B1 catalyzes the conversion of alpha-D-galactose (a-Gal) to galactitol (Gui et al, 1995). ADKR1B1 is an NADPH-dependent aldose reductase with activity towards a variety of substrates including galactose, glucose and glyceraldehyde, among others (reviewed in Chang et al, 2018). Mouse ADKR1B1 has a lower Km for galactose than for glucose (Gui et al, 1995). Galactitol accumulates inside the cell and is thought to contribute to cataract formation in galactosemia through its hyperosmotic nature (Kinoshita et al, 1962; Dvornik et al, 1973; Lin et al, 1991). Galactitol may also contribute to galactosemia by acting as an inhibitor of GALM (galactose mutarorotase), allowing the accumulation of unmetabolized galactose (Keston, 1963; Tsakiris et al, 2002).
Evidence (PubMed): 7851421, 4270794, 1907924, 30362099, 12570032, 14456181, 14061735

Members (6): AKR1B1, GALE, GALK1, GALM, GALT, PGM1